Irinotecan (part 2 of 2)
Homo sapiens, Comparative Toxicogenomics Database, MeSH D000077146

- POR mRNA results in increased susceptibility to Irinotecan (PMID 15239142)
- Luteolin inhibits the reaction [Irinotecan results in decreased expression of PPARG mRNA] (PMID 34699766)
- PPARG protein affects the reaction [Luteolin inhibits the reaction [Irinotecan results in increased expression of TNF mRNA]] (PMID 34699766)
- PPARG protein affects the reaction [Rosiglitazone inhibits the reaction [Irinotecan results in increased expression of TNF mRNA]] (PMID 34699766)
- [Fluorouracil co-treated with Irinotecan] results in increased expression of PPP3CA mRNA (PMID 16391804)
- PPP3CA protein affects the susceptibility to [Fluorouracil co-treated with Irinotecan analog] (PMID 18927307)
- IC486241 inhibits the reaction [Irinotecan results in increased phosphorylation of PRKDC protein] (PMID 21221710)
- [Fluorouracil co-treated with Irinotecan] results in increased expression of PRR13 mRNA (PMID 16391804)
- PSAT1 protein results in increased susceptibility to Irinotecan (PMID 16734730)
- PSG9 mRNA results in increased susceptibility to [Leucovorin co-treated with Fluorouracil co-treated with Irinotecan] (PMID 17327601)
- [Fluorouracil co-treated with Irinotecan] results in increased expression of PTCH1 mRNA (PMID 16391804)
- RAB31 protein results in decreased susceptibility to Irinotecan (PMID 16734730)
- [Irinotecan co-treated with 2-(morpholin-4-yl)benzo(h)chromen-4-one] results in increased expression of RAD51 protein (PMID 21221710)
- [Irinotecan co-treated with IC486241] results in increased expression of RAD51 protein (PMID 21221710)
- RBMS1 protein results in decreased susceptibility to Irinotecan (PMID 16734730)
- [Fluorouracil co-treated with Irinotecan] results in decreased expression of RBPJ mRNA (PMID 16391804)
- [Irinotecan co-treated with Thalidomide co-treated with Celecoxib] results in increased expression of RELA protein (PMID 16685529)
- [Irinotecan co-treated with Thalidomide] results in increased expression of RELA protein (PMID 16685529)
- RELA protein results in decreased susceptibility to Irinotecan (PMID 15161687)
- REPS1 protein affects the susceptibility to [Fluorouracil co-treated with Irinotecan analog] (PMID 18927307)
- RFC3 protein results in increased susceptibility to Irinotecan (PMID 16734730)
- RNF34 protein results in decreased susceptibility to Irinotecan (PMID 16080519)
- [Irinotecan co-treated with rucaparib] results in decreased expression of RPS6KB1 protein (PMID 30612311)
- SAT1 mRNA results in decreased susceptibility to Irinotecan (PMID 15152939)
- [Fluorouracil co-treated with Irinotecan] results in decreased expression of SCAMP3 mRNA (PMID 16391804)
- [Fluorouracil co-treated with Irinotecan] results in decreased expression of SERPINB5 mRNA (PMID 16391804)
- SERPINE2 mRNA results in increased susceptibility to [Leucovorin co-treated with Fluorouracil co-treated with Irinotecan] (PMID 17327601)
- [Irinotecan co-treated with Bortezomib] results in decreased expression of SFN protein (PMID 16373703)
- [Fluorouracil co-treated with Irinotecan] results in increased expression of SIGLEC1 mRNA (PMID 16391804)
- SKP2 protein results in increased susceptibility to Irinotecan (PMID 16734730)
- Irinotecan inhibits the reaction [SLCO2B1 protein results in increased uptake of Cascade Blue] (PMID 30863990)
- SNRPA1 protein affects the susceptibility to [Fluorouracil co-treated with Irinotecan analog] (PMID 18927307)
- SNRPF protein results in increased susceptibility to Irinotecan (PMID 16734730)
- Luteolin inhibits the reaction [Irinotecan results in decreased expression of SOD1 protein] (PMID 34699766)
- Luteolin inhibits the reaction [Irinotecan results in increased expression of SOD1 mRNA] (PMID 34699766)
- Rosiglitazone inhibits the reaction [Irinotecan results in increased expression of SOD1 mRNA] (PMID 34699766)
- [Irinotecan co-treated with Fluorouracil] results in increased activity of SOD2 protein (PMID 15886469)
- SP1 protein affects the susceptibility to [Fluorouracil co-treated with Irinotecan analog] (PMID 18927307)
- [Fluorouracil co-treated with Irinotecan] results in decreased expression of SRP19 mRNA (PMID 16391804)
- TP53 protein inhibits the reaction [Irinotecan results in increased phosphorylation of STAT1 protein] (PMID 16204068)
- STK4 protein affects the susceptibility to [Fluorouracil co-treated with Irinotecan analog] (PMID 18927307)
- [Fluorouracil co-treated with Irinotecan] results in increased expression of STX5 mRNA (PMID 16391804)
- [Fluorouracil co-treated with Irinotecan] results in decreased expression of TAF5L mRNA (PMID 16391804)
- Gefitinib inhibits the reaction [Irinotecan metabolite results in increased secretion of TGFA protein] (PMID 15723263)
- Gefitinib inhibits the reaction [Irinotecan results in increased secretion of TGFA protein] (PMID 15723263)
- rottlerin inhibits the reaction [Irinotecan metabolite results in increased secretion of TGFA protein] (PMID 15723263)
- rottlerin inhibits the reaction [Irinotecan results in increased secretion of TGFA protein] (PMID 15723263)
- TGFA protein results in decreased susceptibility to Irinotecan (PMID 16734730)
- THBS1 protein results in decreased susceptibility to Irinotecan (PMID 16734730)
- Luteolin inhibits the reaction [Irinotecan results in increased expression of TNF mRNA] (PMID 34699766)
- Rosiglitazone inhibits the reaction [Irinotecan results in increased expression of TNF mRNA] (PMID 34699766)
- TOP1 protein affects the susceptibility to Irinotecan (PMID 15041737, 18509181)
- TOP2A mRNA results in increased susceptibility to Irinotecan (PMID 15239142)
- [Irinotecan co-treated with Bortezomib] results in increased ubiquitination of TP53 protein (PMID 16373703)
- Irinotecan results in increased phosphorylation of and results in increased activity of TP53 protein (PMID 16963839)
- Irinotecan results in increased phosphorylation of and results in increased expression of TP53 protein (PMID 22898888)
- TP53 protein affects the susceptibility to Irinotecan (PMID 16963839)
- TP53 protein affects the susceptibility to [Irinotecan co-treated with Bortezomib] (PMID 16373703)
- TP53 results in increased susceptibility to Irinotecan (PMID 22898888)
- TPMT protein affects the susceptibility to [Fluorouracil co-treated with Irinotecan analog] (PMID 18927307)
- [Fluorouracil co-treated with Irinotecan] results in decreased expression of TSPAN8 mRNA (PMID 16391804)
- TYMP mRNA affects the susceptibility to [Irinotecan co-treated with Fluorouracil co-treated with Leucovorin] (PMID 17454858)
- TYMS mRNA affects the susceptibility to [Irinotecan co-treated with Fluorouracil co-treated with Leucovorin] (PMID 17454858)
- UGT1A gene polymorphism affects the susceptibility to Irinotecan (PMID 22213127)
- UGT1A protein results in increased susceptibility to Irinotecan (PMID 22213127)
- [Ketoconazole results in decreased activity of UGT1A1 protein] which results in decreased metabolism of Irinotecan (PMID 22447115)
- UGT1A1 gene mutant form results in decreased glucuronidation of Irinotecan (PMID 17898154)
- UGT1A1 gene polymorphism affects the susceptibility to [Fluorouracil co-treated with Irinotecan] (PMID 18797458)
- UGT1A1 gene polymorphism affects the susceptibility to Irinotecan (PMID 18300238, 18478930)
- UGT1A1 promoter polymorphism affects the susceptibility to Irinotecan (PMID 15858133)
- UGT1A1 protein affects the metabolism of Irinotecan (PMID 15523087)
- UGT1A1 protein affects the susceptibility to Irinotecan (PMID 15517893)
- UGT1A1 protein mutant form affects the glucuronidation of Irinotecan (PMID 35930428)
- [UGT1A1 protein mutant form affects the glucuronidation of Irinotecan] which results in decreased abundance of 7-ethyl-10-hydroxycamptothecin beta-glucuronide (PMID 35930428)
- UGT1A1 protein polymorphism results in decreased glucuronidation of Irinotecan (PMID 12960109)
- UGT1A1 protein results in increased glucuronidation of and results in decreased activity of Irinotecan (PMID 15517893)
- UGT1A1 protein results in increased glucuronidation of Irinotecan (PMID 15655543, 15716465, 15833930)
- [UGT1A1 protein results in increased glucuronidation of Irinotecan] which results in increased abundance of 7-ethyl-10-hydroxycamptothecin beta-glucuronide (PMID 35930428)
- UGT1A1 protein results in increased metabolism of Irinotecan (PMID 23401472)
- UGT1A10 protein affects the susceptibility to Irinotecan (PMID 15517893)
- UGT1A10 protein mutant form affects the glucuronidation of Irinotecan (PMID 35930428)
- [UGT1A10 protein mutant form affects the glucuronidation of Irinotecan] which results in decreased abundance of 7-ethyl-10-hydroxycamptothecin beta-glucuronide (PMID 35930428)
- UGT1A10 protein results in decreased activity of Irinotecan (PMID 15517893)
- UGT1A10 protein results in increased glucuronidation of Irinotecan (PMID 15716465, 17898154, 35930428)
- UGT1A6 protein results in increased glucuronidation of Irinotecan (PMID 15716465, 35930428)
- UGT1A7 protein mutant form affects the glucuronidation of Irinotecan (PMID 35930428)
- [UGT1A7 protein mutant form affects the glucuronidation of Irinotecan] which results in decreased abundance of 7-ethyl-10-hydroxycamptothecin beta-glucuronide (PMID 35930428)
- UGT1A7 protein results in increased glucuronidation of Irinotecan (PMID 15716465, 15833930, 17898154)
- UGT1A8 protein mutant form affects the glucuronidation of Irinotecan (PMID 35930428)
- [UGT1A8 protein mutant form affects the glucuronidation of Irinotecan] which results in decreased abundance of 7-ethyl-10-hydroxycamptothecin beta-glucuronide (PMID 35930428)
- UGT1A8 protein results in increased glucuronidation of Irinotecan (PMID 15833930, 17898154, 35930428)
- UGT1A9 protein mutant form affects the glucuronidation of Irinotecan (PMID 35930428)
- [UGT1A9 protein mutant form affects the glucuronidation of Irinotecan] which results in decreased abundance of 7-ethyl-10-hydroxycamptothecin beta-glucuronide (PMID 35930428)
- UGT1A9 protein results in increased glucuronidation of Irinotecan (PMID 15833930, 17898154, 35930428)
- [Fluorouracil co-treated with Irinotecan] results in increased expression of UTP3 mRNA (PMID 16391804)
- [Irinotecan co-treated with alvocidib] results in increased cleavage of XIAP protein (PMID 11751522)
- ZNF32 mRNA results in increased susceptibility to [Leucovorin co-treated with Fluorouracil co-treated with Irinotecan] (PMID 17327601)
- [Fluorouracil co-treated with Irinotecan] results in increased expression of ZNF408 mRNA (PMID 16391804)
- ZNF582 mRNA results in increased susceptibility to [Leucovorin co-treated with Fluorouracil co-treated with Irinotecan] (PMID 17327601)
- ZRSR2 mRNA results in increased susceptibility to [Leucovorin co-treated with Fluorouracil co-treated with Irinotecan] (PMID 17327601)

Effects on cell and tissue processes:
- Irinotecan results in increased apoptotic DNA fragmentation, in Liver, Cell Line, Tumor (PMID 8806462)
- Irinotecan results in increased apoptotic DNA fragmentation, in HT29 Cells (PMID 16432164)
- Ursodeoxycholic Acid promotes the reaction [Irinotecan results in increased apoptotic DNA fragmentation], in HT29 Cells (PMID 16432164)
- benzoylcarbonyl-aspartyl-glutamyl-valyl-aspartyl-fluoromethyl ketone inhibits the reaction [Ursodeoxycholic Acid promotes the reaction [Irinotecan results in increased apoptotic process]], in HT29 Cells (PMID 16432164)
- benzyloxycarbonyl-leucyl-glutamyl-histidyl-aspartic acid fluoromethyl ketone inhibits the reaction [Ursodeoxycholic Acid promotes the reaction [Irinotecan results in increased apoptotic process]], in HT29 Cells (PMID 16432164)
- CASP3 affects the reaction [[Irinotecan co-treated with Fluorouracil] results in increased apoptotic process], in HT29 Cells (PMID 16491956)
- CASP3 affects the reaction [[Irinotecan co-treated with Fluorouracil] results in increased apoptotic process], in Colon, Cell Line, Tumor (PMID 16491956)
- CASP8 affects the reaction [[Irinotecan co-treated with Fluorouracil] results in increased apoptotic process], in Colon, Cell Line, Tumor (PMID 16491956)
- CASP9 affects the reaction [[Irinotecan co-treated with Fluorouracil] results in increased apoptotic process], in HT29 Cells (PMID 16491956)
- CASP9 affects the reaction [[Irinotecan co-treated with Fluorouracil] results in increased apoptotic process], in Colon, Cell Line, Tumor (PMID 16491956)
- Cycloheximide inhibits the reaction [Irinotecan results in increased apoptotic process], in Liver, Cell Line, Tumor (PMID 8806462)
- [Fluorouracil co-treated with Irinotecan] results in increased apoptotic process, in Hepatocytes, Cell Line, Tumor (PMID 15754201)
- Gefitinib affects the reaction [Irinotecan results in increased apoptotic process], in HT29 Cells (PMID 17236550)
- [Irinotecan co-treated with alvocidib] results in increased apoptotic process, in Colon, Cell Line, Tumor (PMID 11751522)
- [Irinotecan co-treated with Fluorouracil] results in increased apoptotic process, in HT29 Cells (PMID 15886469, 16491956)
- [Irinotecan co-treated with Fluorouracil] results in increased apoptotic process, in Colon, Cell Line, Tumor (PMID 16491956)
- [Irinotecan co-treated with rucaparib] results in increased apoptotic process, in Cecum, Cell Line, Tumor (PMID 30612311)
- Irinotecan results in increased apoptotic process, in HT29 Cells (PMID 16432164, 17236550)
- Irinotecan results in increased apoptotic process, in Colon, Cell Line, Tumor (PMID 11593056)
- Irinotecan results in increased apoptotic process, in Liver, Cell Line, Tumor (PMID 8806462)
- Irinotecan results in increased apoptotic process, in Lung, Cell Line, Tumor (PMID 24549232)
- pyrazolanthrone inhibits the reaction [Ursodeoxycholic Acid promotes the reaction [Irinotecan results in increased apoptotic process]], in HT29 Cells (PMID 16432164)
- Ursodeoxycholic Acid promotes the reaction [Irinotecan results in increased apoptotic process], in HT29 Cells (PMID 16432164)
- Vorinostat promotes the reaction [[Irinotecan co-treated with Fluorouracil] results in increased apoptotic process], in Hepatocytes, Cell Line, Tumor (PMID 15754201)
- Irinotecan affects ATP biosynthetic process, in HCT116 Cells (PMID 35435491)
- Irinotecan metabolite affects ATP biosynthetic process, in HCT116 Cells (PMID 35435491)
- [Fluorouracil co-treated with Irinotecan] results in decreased cell cycle, in Hepatocytes, Cell Line, Tumor (PMID 15754201)
- [Gefitinib co-treated with Irinotecan] affects cell cycle, in HT29 Cells (PMID 17236550)
- Irinotecan results in decreased cell cycle, in Colon, Cell Line, Tumor (PMID 11751522)
- Irinotecan results in decreased cell cycle, in HT29 Cells (PMID 16432164)
- Irinotecan promotes the reaction [Dianhydrogalactitol results in increased cell death], in Brain, Cell Line, Tumor (PMID 32709853)
- Irinotecan promotes the reaction [Dianhydrogalactitol results in increased cell death], in Prostate, Cell Line, Tumor (PMID 32709853)
- Irinotecan promotes the reaction [Dianhydrogalactitol results in increased cell death], in Lung, Cell Line, Tumor (PMID 32709853)
- Irinotecan promotes the reaction [tetraarsenic tetrasulfide results in increased cell death], in Stomach, Cell Line, Tumor (PMID 26586936)
- Irinotecan results in increased cell death, in Thorax, Cell Line, Tumor (PMID 24518598)
- Irinotecan results in increased cell death, in Lung, Cell Line, Tumor (PMID 24518598)
- Irinotecan results in increased cell death, in Stomach, Cell Line, Tumor (PMID 26586936)
- Irinotecan results in increased cell death, in Blood, Cell Line, Tumor (PMID 27099147)
- tetraarsenic tetrasulfide promotes the reaction [Irinotecan results in increased cell death], in Stomach, Cell Line, Tumor (PMID 26586936)
- 2-(morpholin-4-yl)benzo(h)chromen-4-one promotes the reaction [Irinotecan results in increased cell killing], in Colon, Cell Line, Tumor (PMID 21221710)
- IC486241 promotes the reaction [Irinotecan results in increased cell killing], in Colon, Cell Line, Tumor (PMID 21221710)
- Irinotecan results in increased cell killing, in Colon, Cell Line, Tumor (PMID 21221710)
- [Fluorouracil co-treated with Irinotecan co-treated with Vorinostat] results in decreased cell population proliferation, in Hepatocytes, Cell Line, Tumor (PMID 15754201)
- [Fluorouracil co-treated with Irinotecan] results in decreased cell population proliferation, in Hepatocytes, Cell Line, Tumor (PMID 15754201)
- [Irinotecan co-treated with SU 9516] results in decreased cell population proliferation, in Stomach, Cell Line, Tumor (PMID 19764996)
- Irinotecan results in decreased cell population proliferation, in HT29 Cells (PMID 16432164, 22111927)
- Irinotecan results in decreased cell population proliferation, in Lung, Cell Line, Tumor (PMID 24549232)
- Irinotecan results in decreased cell population proliferation, in Brain, Cell Line, Tumor (PMID 27388964)
- [N-(4-methoxybenzyl)-N'-(5-nitro-1,3-thiazol-2-yl)urea co-treated with Irinotecan] results in decreased cell population proliferation, in Stomach, Cell Line, Tumor (PMID 19764996)
- olomoucine promotes the reaction [Irinotecan results in decreased cell population proliferation], in Lung, Cell Line, Tumor (PMID 24549232)
- [OTX015 co-treated with Irinotecan] results in decreased cell population proliferation, in Brain, Cell Line, Tumor (PMID 27388964)
- Roscovitine promotes the reaction [Irinotecan results in decreased cell population proliferation], in Lung, Cell Line, Tumor (PMID 24549232)
- SAR 020106 promotes the reaction [Irinotecan results in decreased cell population proliferation], in HT29 Cells (PMID 22111927)
- Ursodeoxycholic Acid promotes the reaction [Irinotecan results in decreased cell population proliferation], in HT29 Cells (PMID 16432164)
- [ABCG2 protein results in decreased susceptibility to Irinotecan] which results in increased cellular metabolic process, in HEK293 Cells (PMID 34717915)
- [ABCG2 protein results in decreased susceptibility to Irinotecan] which results in increased cellular metabolic process, in Lung, Cell Line, Tumor (PMID 34717915)
- [ABCG2 protein results in decreased susceptibility to Irinotecan] which results in increased cellular metabolic process, in Pancreas, Cell Line, Tumor (PMID 34717915)
- BAX protein affects the reaction [[rucaparib results in increased susceptibility to Irinotecan] which results in decreased cellular metabolic process], in HCT116 Cells (PMID 30612311)
- CDKN1A protein affects the reaction [[rucaparib results in increased susceptibility to Irinotecan] which results in decreased cellular metabolic process], in HCT116 Cells (PMID 30612311)
- Irinotecan results in decreased cellular metabolic process, in Colon, Cell Line, Tumor (PMID 30612311)
- Porphyrins inhibits the reaction [[ABCG2 protein results in decreased susceptibility to Irinotecan] which results in increased cellular metabolic process], in HEK293 Cells (PMID 34717915)
- Porphyrins inhibits the reaction [[ABCG2 protein results in decreased susceptibility to Irinotecan] which results in increased cellular metabolic process], in Lung, Cell Line, Tumor (PMID 34717915)
- Porphyrins inhibits the reaction [[ABCG2 protein results in decreased susceptibility to Irinotecan] which results in increased cellular metabolic process], in Pancreas, Cell Line, Tumor (PMID 34717915)
- PTEN protein affects the reaction [[rucaparib results in increased susceptibility to Irinotecan] which results in decreased cellular metabolic process], in HCT116 Cells (PMID 30612311)
- rucaparib promotes the reaction [Irinotecan results in decreased cellular metabolic process], in Colon, Cell Line, Tumor (PMID 30612311)
- [rucaparib results in increased susceptibility to Irinotecan] which results in decreased cellular metabolic process, in Colon, Cell Line, Tumor (PMID 30612311)
- [rucaparib results in increased susceptibility to Irinotecan] which results in decreased cellular metabolic process, in HCT116 Cells (PMID 30612311)
- TP53 protein affects the reaction [[rucaparib results in increased susceptibility to Irinotecan] which results in decreased cellular metabolic process], in HCT116 Cells (PMID 30612311)
- [TP53 protein affects the susceptibility to Irinotecan] which affects cellular metabolic process, in HCT116 Cells (PMID 30612311)
- Irinotecan results in increased cellular response to DNA damage stimulus, in Bone and Bones, Epithelial Cells, Cell Line, Tumor (PMID 22510560)
- Irinotecan results in increased cellular response to DNA damage stimulus, in HCT116 Cells (PMID 22510560)
- Irinotecan results in increased cellular response to DNA damage stimulus, in Breast, Epithelial Cells, Cell Line (PMID 22510560)
- Irinotecan results in increased cellular senescence, in Colon, Cell Line, Tumor (PMID 20164124)
- SPARC protein promotes the reaction [Irinotecan results in increased cellular senescence], in Colon, Cell Line, Tumor (PMID 20164124)
- Irinotecan promotes the reaction [Fluvastatin results in increased DNA catabolic process, endonucleolytic], in Brain, Cell Line, Tumor (PMID 36171180)
- [[Irinotecan co-treated with rucaparib] results in increased negative regulation of mitotic cell cycle] which affects G2/M transition of mitotic cell cycle, in Cecum, Cell Line, Tumor (PMID 30612311)
- [Irinotecan co-treated with Lipopolysaccharides] results in increased macrophage activation, in Macrophages, Cell Line (PMID 26431797)
- [Irinotecan co-treated with IC486241] affects mitotic G2 DNA damage checkpoint signaling, in Colon, Cell Line, Tumor (PMID 21221710)
- [[Irinotecan co-treated with rucaparib] results in increased negative regulation of mitotic cell cycle] which affects mitotic S phase, in Rectum, Cell Line, Tumor (PMID 30612311)
- [Irinotecan co-treated with IC486241] results in increased negative regulation of mitotic cell cycle, in Colon, Cell Line, Tumor (PMID 21221710)
- [Irinotecan co-treated with rucaparib] results in increased negative regulation of mitotic cell cycle, in Rectum, Cell Line, Tumor (PMID 30612311)
- [Irinotecan co-treated with rucaparib] results in increased negative regulation of mitotic cell cycle, in Cecum, Cell Line, Tumor (PMID 30612311)
- Irinotecan results in increased negative regulation of mitotic cell cycle, in Bone and Bones, Epithelial Cells, Cell Line, Tumor (PMID 22510560)
- Irinotecan results in increased negative regulation of mitotic cell cycle, in HCT116 Cells (PMID 22510560)
- Irinotecan results in increased negative regulation of mitotic cell cycle, in Breast, Epithelial Cells, Cell Line (PMID 22510560)
- Irinotecan results in increased negative regulation of mitotic cell cycle, in Lung, Cell Line, Tumor (PMID 24549232)
- Irinotecan results in increased negative regulation of mitotic cell cycle, in Colon, Cell Line, Tumor (PMID 21221710)
- MK-8776 inhibits the reaction [Irinotecan results in increased negative regulation of mitotic cell cycle], in Bone and Bones, Epithelial Cells, Cell Line, Tumor (PMID 22510560)
- MK-8776 inhibits the reaction [Irinotecan results in increased negative regulation of mitotic cell cycle], in HCT116 Cells (PMID 22510560)
- [Irinotecan co-treated with Dimethyl Sulfoxide] results in increased neutrophil extracellular trap, in HL-60 Cells, Neutrophils (PMID 38341106)
- [[Irinotecan co-treated with Dimethyl Sulfoxide] results in increased neutrophil extracellular trap] which results in increased activity of MPO protein, in HL-60 Cells, Neutrophils (PMID 38341106)
- Irinotecan promotes the reaction [[Tetradecanoylphorbol Acetate co-treated with Dimethyl Sulfoxide] results in increased neutrophil extracellular trap], in HL-60 Cells, Neutrophils (PMID 38341106)
- [Irinotecan promotes the reaction [[Tetradecanoylphorbol Acetate co-treated with Dimethyl Sulfoxide] results in increased neutrophil extracellular trap]] which results in increased activity of MPO protein, in HL-60 Cells, Neutrophils (PMID 38341106)
- berzosertib promotes the reaction [Irinotecan results in increased positive regulation of cell death], in Colon, Cell Line, Tumor (PMID 25269479)
- Irinotecan results in increased positive regulation of cell death, in Colon, Cell Line, Tumor (PMID 25269479)
- Irinotecan results in increased positive regulation of cell death, in Hepatocytes, Cells, Cultured (PMID 22524704)
- Irinotecan results in increased positive regulation of cell death, in Hep G2 Cells (PMID 22524704)
- Irinotecan results in decreased positive regulation of cell population proliferation, in Colon, Cell Line, Tumor (PMID 17912442)
- Panax notoginseng extract promotes the reaction [Irinotecan results in decreased positive regulation of cell population proliferation], in Colon, Cell Line, Tumor (PMID 17912442)
- [Irinotecan co-treated with Lipopolysaccharides] results in increased positive regulation of reactive oxygen species biosynthetic process, in Macrophages, Cell Line (PMID 26431797)
- Irinotecan affects the reaction [rucaparib results in decreased protein poly-ADP-ribosylation], in Rectum, Cell Line, Tumor (PMID 30612311)
- Irinotecan results in increased protein poly-ADP-ribosylation, in Cecum, Cell Line, Tumor (PMID 30612311)
- rucaparib inhibits the reaction [Irinotecan results in increased protein poly-ADP-ribosylation], in Cecum, Cell Line, Tumor (PMID 30612311)
- Irinotecan affects reactive oxygen species metabolic process, in Caco-2 Cells (PMID 34699766)
- [Irinotecan affects reactive oxygen species metabolic process] which results in increased abundance of Reactive Oxygen Species, in Caco-2 Cells, Intracellular Space (PMID 34699766)
- [Irinotecan affects reactive oxygen species metabolic process] which results in increased secretion of Reactive Oxygen Species, in Caco-2 Cells (PMID 34699766)
- Luteolin inhibits the reaction [[Irinotecan affects reactive oxygen species metabolic process] which results in increased abundance of Reactive Oxygen Species], in Caco-2 Cells, Intracellular Space (PMID 34699766)
- Luteolin inhibits the reaction [[Irinotecan affects reactive oxygen species metabolic process] which results in increased secretion of Reactive Oxygen Species], in Caco-2 Cells (PMID 34699766)
- Irinotecan results in increased regulation of cell size, in HT29 Cells (PMID 16432164)
- Ursodeoxycholic Acid promotes the reaction [Irinotecan results in increased regulation of cell size], in HT29 Cells (PMID 16432164)
- [Fluorouracil co-treated with Irinotecan co-treated with Vorinostat] results in decreased regulation of mitochondrial membrane potential, in Hepatocytes, Cell Line, Tumor (PMID 15754201)
- [Irinotecan co-treated with Fluorouracil] results in decreased regulation of mitochondrial membrane potential, in HT29 Cells (PMID 16491956)
- Irinotecan results in decreased regulation of mitochondrial membrane potential, in HT29 Cells (PMID 16432164)
- Ursodeoxycholic Acid affects the reaction [Irinotecan results in decreased regulation of mitochondrial membrane potential], in HT29 Cells (PMID 16432164)
- Irinotecan results in decreased wound healing, spreading of cells, in Colon, Cell Line (PMID 36191607)
- Irinotecan results in decreased wound healing, spreading of cells, in Colon, Cell Line, Tumor (PMID 36191607)
- [Oleanolic Acid co-treated with Irinotecan] results in decreased wound healing, spreading of cells, in Colon, Cell Line (PMID 36191607)
- [Oleanolic Acid co-treated with Irinotecan] results in decreased wound healing, spreading of cells, in HT29 Cells (PMID 36191607)
- [Oleanolic Acid co-treated with Irinotecan] results in decreased wound healing, spreading of cells, in Colon, Cell Line, Tumor (PMID 36191607)
- [Ursolic Acid co-treated with Irinotecan] results in decreased wound healing, spreading of cells, in Colon, Cell Line (PMID 36191607)
- [Ursolic Acid co-treated with Irinotecan] results in decreased wound healing, spreading of cells, in HT29 Cells (PMID 36191607)
- [Ursolic Acid co-treated with Irinotecan] results in decreased wound healing, spreading of cells, in Colon, Cell Line, Tumor (PMID 36191607)
- [Ursolic Acid co-treated with Oleanolic Acid co-treated with Irinotecan] results in decreased wound healing, spreading of cells, in Colon, Cell Line (PMID 36191607)
- [Ursolic Acid co-treated with Oleanolic Acid co-treated with Irinotecan] results in decreased wound healing, spreading of cells, in HT29 Cells (PMID 36191607)
- [Ursolic Acid co-treated with Oleanolic Acid co-treated with Irinotecan] results in decreased wound healing, spreading of cells, in Colon, Cell Line, Tumor (PMID 36191607)
- [osimertinib results in decreased xenobiotic glucuronidation] which results in decreased glucuronidation of Irinotecan, in Liver, Microsomes (PMID 34044055)
- [[osimertinib results in decreased xenobiotic glucuronidation] which results in decreased glucuronidation of Irinotecan] which results in decreased abundance of 7-ethyl-10-hydroxycamptothecin glucuronide, in Liver, Microsomes (PMID 34044055)
